enabled by ncstn Drer
Organism: Danio rerio
Type: Gene Ontology causal activity model
Gene products: ncstn

Activities:
1. activity of ncstn [mutant phenotype: PMID 31437444]
   part of: melanosome organization [PMID 31437444]